Automatic matches of the figure's words to Homo sapiens gene names (unchecked): STAG1, SMAD2, SMAD3, SMAD4, MDM2, SKP2, BUB3, CDC20, BUB1, PCNA, CDC25A, CDK6, CDK4, CDK2, CDK7, PLK1, CDH1, MYT1, E2F1, DBF4, ORC3, ORC2

Caption: a: Cell cycle pathways, where each coloured box is separated into 4 parts, from left to right representing 24 hour CKI treated Hep G2, 48 hour CKI treated Hep G2, 24 hour CKI treated MDA-MB-231 as well as 48 hour CKI treated MDA-MB-231. b: Heatmap of pathways in cancer. The top two heatmaps summarise the effects of CKI on Hep G2 cells for two time-points, and the bottom two heatmaps show the effects of CKI on MDA-MB-231 cells. In addition to the cell cycle pathway, there were 21 associated pathways in cancer that were perturbed by CKI. The effects of CKI on both cell lines were similar, with changes in TARGET database genes indicated by arrows. Compared to other pathways in cancer, the effects of CKI on the cell cycle pathway showed overall down-regulation.
Paper: The effect of compound kushen injection on cancer cells: Integrated identification of candidate molecular mechanisms. Jian Cui, et al. PLoS One. 2020;15(7):e0236395. PMC7392229, F6
Pathway figure: Effect of compound kushen injection on cancer cells: Integrated identification of candidate molecular mechanisms
